RHEA:84435: thioredoxin-disulfide reductase (factor 420-dependent)

Enzyme classification: EC 1.8.98.8, thioredoxin-disulfide reductase (factor 420-dependent)
Equation: oxidized coenzyme F420-(gamma-L-Glu)(n) + [thioredoxin]-dithiol + H(+) = reduced coenzyme F420-(gamma-L-Glu)(n) + [thioredoxin]-disulfide
Left side:
- oxidized coenzyme F420-(gamma-L-Glu)(n): POLYMER:12939; formula C19H19N3O12P(C5H6NO3)n, charge (-3)(-1)n; polymer of CHEBI:133980
- [thioredoxin]-dithiol: GENERIC:10698; reactive part L-cysteine residue (CHEBI:29950, position n); reactive part L-cysteine residue (CHEBI:29950, position n+3)
- H(+) [hydron]: CHEBI:15378; formula H, charge 1; SMILES [H+]
Right side:
- reduced coenzyme F420-(gamma-L-Glu)(n): POLYMER:14378; formula C19H22N3O12P(C5H6NO3)n, charge (-2)(-1)n; polymer of CHEBI:139511
- [thioredoxin]-disulfide: GENERIC:10700; reactive part L-cystine residue (CHEBI:50058, position n/n+3)
Status: approved, chemically balanced.
Cross-references: MetaCyc RXN-25018; KEGG R13529

Enzymes curated in Swiss-Prot (1 proteins, 1 organisms):
- Methanocaldococcus jannaschii (strain ATCC 43067 / DSM 2661 / JAL-1 / JCM 10045 / NBRC 100440) (Methanococcus jannaschii): trxR, F420-dependent thioredoxin reductase (Q58931; physiological direction right-to-left; experimental; PMID:27590343)

Literature: PMID:27590343
